Reaction: CMP-N-acetylneuraminate + Sialyl-3-paragloboside <=> CMP + 3',8'-LD1
KEGG reaction R06032

Equation
CMP-N-acetylneuraminate + Sialyl-3-paragloboside <=> CMP + 3',8'-LD1

Pathways
  Glycosphingolipid biosynthesis - lacto and neolacto series (map00601)

Enzymes
  2.4.99.9 Transferred to (EC 2.4.3.8)

Orthologs
  alpha-N-acetylneuraminate alpha-2,8-sialyltransferase (sialyltransferase 8A) (ST8SIA1, K03371): human ST8SIA1
